Causal activity model. Organism: Homo sapiens.

1. receptor ligand activity, enabled by NRG4 [direct assay: PMID 23033483]

Gene products: NRG4

Model: NRG4 (HGNC:29862)